# queF

Organism: Escherichia coli K-12 MG1655
Source: RegulonDB 14.5
Location: 2925348-2926196, forward strand
Promoter sequences: the transcription start is the capital letter

Genes in order:
1. queF (b2794): 7-cyano-7-deazaguanine reductase

Transcription units:
- queF, from promoter queFp, start -27 from queF, sequence tgtgcggtcaaatcgtccactaatttctctcttcacttaaaccagatacacttgtcgtttAgtttatctggtttatgacgg. Weak evidence, PMID 34475859.
